# FnrN/FixK/AadR regulon

Organism: Rhizobium etli CFN 42
Source: RegPrecise 3
Regulator type: Transcription factor
Regulation mode: repressor (activator)
Size: 37 genes in 13 operons
Method: comparative genomics reconstruction; positions are relative to the first gene's start codon

Regulated operons:
- ctaC-ctaD-ctaB-ctaG-ctaE. Site: CGTTTGAGCCAACACAATGC at -177 (score 4.1). Genes: ctaC (RHE_CH00952): Cytochrome c oxidase polypeptide II (EC 1.9.3.1); ctaD (RHE_CH00953): Cytochrome c oxidase polypeptide I (EC 1.9.3.1); ctaB (RHE_CH00954): Heme O synthase, protoheme IX farnesyltransferase (EC 2.5.1.-) COX10-CtaB; ctaG (RHE_CH00955): Cytochrome oxidase biogenesis protein Cox11-CtaG, copper delivery to Cox1; ctaE (RHE_CH00956): Cytochrome c oxidase polypeptide III (EC 1.9.3.1).
- adhA. Site: GCTTTGGCCGGCGTCAAGCT at -147 (score 4.2). Genes: adhA (RHE_PC00106): Alcohol dehydrogenase (EC 1.1.1.1), zinc containing.
- ccoG-ccoH-ccoI-ccoS-RHE_PF00499. Site: TTCTTGATCTGCATCAAGGA at -70 (score 5.3). Genes: ccoG (RHE_PF00503): Type cbb3 cytochrome oxidase biogenesis protein CcoG, involved in Cu oxidation; ccoH (RHE_PF00502): Type cbb3 cytochrome oxidase biogenesis protein CcoH; ccoI (RHE_PF00501): Type cbb3 cytochrome oxidase biogenesis protein CcoI; Copper-translocating P-type ATPase (EC 3.6.3.4); ccoS (RHE_PF00500): Type cbb3 cytochrome oxidase biogenesis protein CcoS, involved in heme b insertion; RHE_PF00499: transcriptional regulator, Crp/Fnr family.
- ccoG-ccoH-ccoI-ccoS-RHE_PD00288. Sites: AGTTTGATCTGCCTCAAAGA at -209 (score 5.2); TTCTTGATCTGCATCAAGGA at -69 (score 5.3). Genes: ccoG (RHE_PD00292): Type cbb3 cytochrome oxidase biogenesis protein CcoG, involved in Cu oxidation; ccoH (RHE_PD00291): Type cbb3 cytochrome oxidase biogenesis protein CcoH; ccoI (RHE_PD00290): Type cbb3 cytochrome oxidase biogenesis protein CcoI; Copper-translocating P-type ATPase (EC 3.6.3.4); ccoS (RHE_PD00289): Type cbb3 cytochrome oxidase biogenesis protein CcoS, involved in heme b insertion; RHE_PD00288: transcriptional regulator, Crp/Fnr family.
- ccoN-ccoO-ccoQ-ccoP. Site: TTGTTGATGTAGATCAAGGA at -105 (score 5.2). Genes: ccoN (RHE_PD00296): Cytochrome c oxidase subunit CcoN (EC 1.9.3.1); ccoO (RHE_PD00295): Cytochrome c oxidase subunit CcoO (EC 1.9.3.1); ccoQ (RHE_PD00294): Cytochrome c oxidase subunit CcoQ (EC 1.9.3.1); ccoP (RHE_PD00293): Cytochrome c oxidase subunit CcoP (EC 1.9.3.1).
- ccmI-ccmE-ccmF. Site: AATTTGACCGGCGTCAATGT at -70 (score 4.8). Genes: ccmI (RHE_PF00498): Cytochrome c heme lyase subunit CcmI; ccmE (RHE_PF00497): Cytochrome c-type biogenesis protein CcmE, heme chaperone; ccmF (RHE_PF00496): Cytochrome c heme lyase subunit CcmF.
- hemA. Sites: TCTTTGATCGAAAGCAATCC at -238 (score 4.7); AACTTGACGGAGATCAAATA at -69 (score 5.1). Genes: hemA (RHE_PF00489): 5-aminolevulinate synthase (EC 2.3.1.37).
- osmY. Site: TGCTTGATGAAGATCAACGA at -75 (score 5.2). Genes: osmY (RHE_PD00022): Osmotically inducible protein Y precursor.
- fnrN. Sites: TCTTTGATCTGAATCAAATT at -110 (score 5.5); CATTTGATAATCATCAAACT at -79 (score 4.6). Genes: fnrN (RHE_CH02479): Nitrogen fixation and oxygen response transcriptional regulator FnrN, Crp family.
- fixKf-fixLf. Site: TCCTTGATCTACATCAACAA at -152 (score 5.2). Genes: fixKf (RHE_PF00508): Nitrogen fixation and oxygen response transcriptional regulator FixKf, Crp family; fixLf (RHE_PF00509): Two-component oxygen-sensor histidine kinase FixLf.
- fnrN. Sites: GATTTGATCTGGATCAAATC at -145 (score 5.6); AAATTGATAGCCATCAAAGA at -113 (score 4.6). Genes: fnrN (RHE_PD00216): Nitrogen fixation and oxygen response transcriptional regulator FnrN, Crp family.
- ccoN-ccoO-ccoQ-ccoP. Site: TTGTTGATGTAGATCAAGGA at -373 (score 5.2). Genes: ccoN (RHE_PF00507): Cytochrome c oxidase subunit CcoN (EC 1.9.3.1); ccoO (RHE_PF00506): Cytochrome c oxidase subunit CcoO (EC 1.9.3.1); ccoQ (RHE_PF00505): Cytochrome c oxidase subunit CcoQ (EC 1.9.3.1); ccoP (RHE_PF00504): Cytochrome c oxidase subunit CcoP (EC 1.9.3.1).
- nirK-nirV-nnrR-nnrU. Sites: ACTTTGTGCCGGCACAAACA at -118 (score 3.7); AGTTTGCGCCACGTCAAAGA at -95 (score 4.5). Genes: nirK (RHE_PF00525): Copper-containing nitrite reductase (EC 1.7.2.1); nirV (RHE_PF00526): Nitrite reductase accessory protein NirV; nnrR (RHE_PF00527): Nitric oxide stress response transcriptional regulator NnrR, Crp family; nnrU (RHE_PF00528): NnrU family protein, required for expression of nitric oxide and nitrite reductases (Nir and Nor).

Biological process: Oxidative stress response; Nitrogen fixation
Effector: Oxygen
Regulator family: CRP
Regulator locus tag: RHE_PF00508, RHE_PD00216, RHE_CH02479
Regulog: FnrN/FixK/AadR - Rhizobiales
